Class: voltage-gated ion channel

Members:
1. Kv1.1: KCNA1 (potassium voltage-gated channel subfamily A member 1)
2. Kv1.2: KCNA2 (potassium voltage-gated channel subfamily A member 2)
3. Kv1.3: KCNA3 (potassium voltage-gated channel subfamily A member 3)
4. Kv1.4: KCNA4 (potassium voltage-gated channel subfamily A member 4)
5. Kv1.5: KCNA5 (potassium voltage-gated channel subfamily A member 5)
6. Kv1.6: KCNA6 (potassium voltage-gated channel subfamily A member 6)
7. Kv1.7: KCNA7 (potassium voltage-gated channel subfamily A member 7)
8. Kv1.8: KCNA10 (potassium voltage-gated channel subfamily A member 10)
9. Kv2.1: KCNB1 (potassium voltage-gated channel subfamily B member 1)
10. Kv2.2: KCNB2 (potassium voltage-gated channel subfamily B member 2)
11. Kv3.1: KCNC1 (potassium voltage-gated channel subfamily C member 1)
12. Kv3.2: KCNC2 (potassium voltage-gated channel subfamily C member 2)
13. Kv3.3: KCNC3 (potassium voltage-gated channel subfamily C member 3)
14. Kv3.4: KCNC4 (potassium voltage-gated channel subfamily C member 4)
15. Kv4.1: KCND1 (potassium voltage-gated channel subfamily D member 1)
16. Kv4.2: KCND2 (potassium voltage-gated channel subfamily D member 2)
17. Kv4.3: KCND3 (potassium voltage-gated channel subfamily D member 3)
18. Kv5.1: KCNF1 (potassium voltage-gated channel modifier subfamily F member 1)
19. Kv6.1: KCNG1 (potassium voltage-gated channel modifier subfamily G member 1)
20. Kv6.2: KCNG2 (potassium voltage-gated channel modifier subfamily G member 2)
21. Kv6.3: KCNG3 (potassium voltage-gated channel modifier subfamily G member 3)
22. Kv6.4: KCNG4 (potassium voltage-gated channel modifier subfamily G member 4)
23. Kv7.1: KCNQ1 (potassium voltage-gated channel subfamily Q member 1)
24. Kv7.2: KCNQ2 (potassium voltage-gated channel subfamily Q member 2)
25. Kv7.3: KCNQ3 (potassium voltage-gated channel subfamily Q member 3)
26. Kv7.4: KCNQ4 (potassium voltage-gated channel subfamily Q member 4)
27. Kv7.5: KCNQ5 (potassium voltage-gated channel subfamily Q member 5)
28. Kv8.1: KCNV1 (potassium voltage-gated channel modifier subfamily V member 1)
29. Kv8.2: KCNV2 (potassium voltage-gated channel modifier subfamily V member 2)
30. Kv9.1: KCNS1 (potassium voltage-gated channel modifier subfamily S member 1)
31. Kv9.2: KCNS2 (potassium voltage-gated channel modifier subfamily S member 2)
32. Kv9.3: KCNS3 (potassium voltage-gated channel modifier subfamily S member 3)
33. Kv10.1: KCNH1 (potassium voltage-gated channel subfamily H member 1)
34. Kv10.2: KCNH5 (potassium voltage-gated channel subfamily H member 5)
35. Kv11.1: KCNH2 (potassium voltage-gated channel subfamily H member 2)
36. Kv11.2: KCNH6 (potassium voltage-gated channel subfamily H member 6)
37. Kv11.3: KCNH7 (potassium voltage-gated channel subfamily H member 7)
38. Kv12.1: KCNH8 (potassium voltage-gated channel subfamily H member 8)
39. Kv12.2: KCNH3 (potassium voltage-gated channel subfamily H member 3)
40. Kv12.3: KCNH4 (potassium voltage-gated channel subfamily H member 4)

Target family: Voltage-gated potassium channels (Kv)